# ITGA7-ITGB1-ITGB1BP3 complex

Organism: Homo sapiens

## Subunits
Integrin alpha-7 (ITGA7, UniProt Q13683). Integrin alpha-7/beta-1 is the primary laminin receptor on skeletal myoblasts and adult myofibers. During myogenic differentiation, it may induce changes in the shape and mobility of myoblasts, and facilitate their localization at laminin-rich sites of secondary fiber formation. It is involved in the maintenance of the myofibers cytoarchitecture as well as for their anchorage, viability and functional integrity. Isoform Alpha-7X2B and isoform Alpha-7X1B promote myoblast migration on laminin 1 and laminin 2/4, but isoform Alpha-7X1B is less active on laminin 1 (In vitro). Acts as Schwann cell receptor for laminin-2. Acts as a receptor of COMP and mediates its effect on vascular smooth muscle cells (VSMCs) maturation (By similarity). Required to promote contractile phenotype acquisition in differentiated airway smooth muscle (ASM) cells.
Integrin beta-1 (ITGB1, UniProt P05556)
Nicotinamide riboside kinase 2 (NMRK2, UniProt Q9NPI5), EC 2.7.1.22; 2.7.1.173. Catalyzes the phosphorylation of nicotinamide riboside (NR) and nicotinic acid riboside (NaR) to form nicotinamide mononucleotide (NMN) and nicotinic acid mononucleotide (NaMN). Reduces laminin matrix deposition and cell adhesion to laminin, but not to fibronectin. Involved in the regulation of PXN at the protein level and of PXN tyrosine phosphorylation. May play a role in the regulation of terminal myogenesis.